ADAMTS10 (Homo sapiens): relations recorded in Comparative Toxicogenomics Database
Pathway Commons computed the links between genes from records about chemicals. Many just mean that two genes share a chemical or a treatment in the cited papers.

ADAMTS10 has its expression controlled by TGFB1 [PMID 30165855]; TP53 [PMID 19946333].
ADAMTS10 is affected by 17beta-estradiol [PMID 30165855]; 2-palmitoylglycerol [PMID 37199045]; 4,4'-sulfonyldiphenol [PMID 31601247]; N(alpha)-methyl-L-tryptophan [PMID 31054353]; S-(1,2-dichlorovinyl)-L-cysteine [PMID 35811015]; aflatoxin B1 [PMID 30157460]; aldehyde [PMID 25014914]; benzo[a]pyrene [PMID 27901495]; benzo[e]pyrene [PMID 30157460]; butanal [PMID 26079696]; cadmium atom [PMID 35301059]; cisplatin [PMID 27392435]; doxorubicin [PMID 29803840]; gold molecular entity [PMID 34973136]; hydralazine [PMID 17183730]; hydrogen peroxide [PMID 18951874]; lipopolysaccharide [PMID 35811015]; methapyrilene [PMID 30157460]; paracetamol [PMID 22230336, 29067470]; pentanal [PMID 26079696]; propanal [PMID 26079696]; rotenone [PMID 29955902]; sunitinib [PMID 31533062]; valproic acid [PMID 17183730, 29154799].